HSDL1 (hydroxysteroid dehydrogenase like 1)
Signalling relations curated in SPIKE. Organism: Homo sapiens.

Interacts with: PITPNA (Y2H) [PMID 17145710]